Pathway figure: Increased radio-resistance and accelerated B-cell lymphomas in mice with Mdmx mutations that prevent modifications by DNA damage-activated kinases
Paper: Increased radio-resistance and accelerated B-cell lymphomas in mice with Mdmx mutations that prevent modifications by DNA damage-activated kinases. Yunyuan V. Wang, et al. Cancer Cell. 2009 Jul 7;16(1):33-43. PMC2758524, F7
Possible Mus musculus genes, matched automatically to the figure's text: Myc, Atm, Mdm2

Caption: Phosphorylations of Mdmx can be initiated by either DNA damage signaling or by activated oncogenes. Phosphorylations of Mdmx modulate its interaction with other proteins, such as 14-3-3, the protein analyzed in this study. Interaction of Mdmx and 14-3-3 is required for accelerated Mdmx and Mdm2 degradation after DNA damage, probably by limiting Mdm2/Mdmx interaction with the deubiquitylase HAUSP (see text). Preferential degradation of Mdm2 and Mdmx reduces their ability to interact with and antagonize p53 function, leading to p53 activation. The 3SA mutations introduced in this study prevent 14-3-3 interaction after DNA damage, leading to Mdmx-Mdm2 stabilization, and a corresponding increased ability to degrade p53.
